N-acetylneuraminate degradation in Clostridium perfringens (strain 13 / Type A)

Class: Amino-sugar metabolism

Sub-pathway: D-fructose 6-phosphate from N-acetylneuraminate
Step 1 of 5: N-acetylneuraminate lyase, gene nanA (CPE0185), UniProt Q9S4K9, EC 4.1.3.3
  aceneuramate = aldehydo-N-acetyl-D-mannosamine + pyruvate [RHEA:23296] PMID:10419949, PMID:11432751, PMID:9511987
  Location: Cytoplasm
  Evidence for the pathway: by sequence model
Step 3 of 5: N-acetylmannosamine-6-phosphate 2-epimerase, gene nanE (CPE0184), UniProt Q8XNZ3, EC 5.1.3.9
  an N-acyl-D-mannosamine 6-phosphate => an N-acyl-D-glucosamine 6-phosphate [RHEA:23932] PMID:25320079
  aldehydo-N-acetyl-D-mannosamine 6-phosphate => N-acetyl-D-glucosamine 6-phosphate [RHEA:25257] PMID:25320079
  Function: Epimerase involved in the degradation of sialic acid (PubMed:25320079). Converts N-acetylmannosamine-6-phosphate (ManNAc-6-P) to N-acetylglucosamine-6-phosphate (GlcNAc-6-P) (PubMed:25320079).
  Evidence for the pathway: curator inference
Step 5 of 5: Glucosamine-6-phosphate deaminase, gene nagB (CPE2434), UniProt Q8XHP8, EC 3.5.99.6
  alpha-D-glucosamine 6-phosphate + H2O = beta-D-fructose 6-phosphate + NH4(+) [RHEA:12172]
  Evidence for the pathway: by sequence model
